Vitamin B6 Metabolic Pathway is Involved in the Pathogenesis of Liver Diseases via Multi-Omics Analysis
Vitamin B6 Metabolic Pathway is Involved in the Pathogenesis of Liver Diseases via Multi-Omics Analysis. Meihua Mei, et al. J Hepatocell Carcinoma. 2022;9:729-750. PMC9377404, F8

Schematic diagram of the proteins and metabolites pathways between HCCT-LC vs DCT and HCCT-LC vs HCCT-NLC. (A) Vitamin B6 metabolism. (B) Pentose and glucuronate interconversions metabolism. (C) African trypanosomiasis. Green means that the expression of proteins and metabolites is down-regulated and red means up regulated, the FDR-adjusted p-values were less than 0.001.

Candidate Homo sapiens genes, from OCR of the figure and alias matching: UGDH, UGP2, AN, AOX1, PNPO, AKR1B10, PSAT1, GUSB, IL18, SORD, XYLB, AKR1A1, DCXR, CRYL1, EBM, DAO, C2, POR
